Pathway figure: Porphyrin and chlorophyll metabolic pathway
Paper: Identification and characterization of microRNAs in Eucheuma denticulatum by high-throughput sequencing and bioinformatics analysis. Fan Gao, et al. RNA Biol. 2016 Mar;13(3):343-352. PMC4829290, Figure 7

Caption: Porphyrin and chlorophyll metabolic pathway. The porphyrin and chlorophyll metabolic pathway was revealed by KEGG analysis. Small boxes represent proteins or enzymes (with EC nos.), with red boxes corresponding to the candidate target genes encoding them. Specific genes or enzymes are indicated in green for some species. Small circles indicate metabolites, and arrows represent the different metabolic pathways.
